Pathway figure: UPR signaling pathway was regulated by vancomycin in HK-2 cells
Paper: A SILAC-Based Approach Elicits the Proteomic Responses to Vancomycin-Associated Nephrotoxicity in Human Proximal Tubule Epithelial HK-2 Cells. Zhi-Ling Li, et al. Molecules. 2016 Feb;21(2):148. PMC6273696, F35
Text mining of the figure suggests these Homo sapiens genes: SCAP, ATF6, TRAF2, XBP1, ATF4, CANX, BCL2, HSPH1, AMFR, SEL1L, OS9, VCP

Caption: UPR signaling pathway was regulated by vancomycin in HK-2 cells. HK-2 cells were treated with 50 μg/mL vancomycin for 24 h and the protein samples were subject to quantitative proteomic analysis. Green indicates a down-regulation. The intensity of green color indicates the degree of down-regulation. Solid arrow indicates direct interaction.
